Aldosterone biosynthetic pathway from cholesterol in the zona fasciculata of the adrenal cortex (Human).
GO-CAM causal activity model. Organism: Homo sapiens.
Gene products: CYP11A1, CYP11B2, CYP21A2, HSD3B2, STAR

Activities:
1. cholesterol monooxygenase (side-chain-cleaving) activity, enabled by CYP11A1 [direct assay: PMID 18182448]
   occurs in: mitochondrial inner membrane (part of zona glomerulosa of adrenal gland) [GO_REF:0000033]
   output: pregnenolone (located in mitochondrial inner membrane (part of zona glomerulosa of adrenal gland)) [PMID 18182448]
   part of: steroid hormone biosynthetic process [PMID 21636783]
   small-molecule activator (+): cholesterol (located in mitochondrial inner membrane (part of zona glomerulosa of adrenal gland))

2. cholesterol transfer activity, enabled by STAR [direct assay: PMID 12530629]
   occurs in: mitochondrial outer membrane (part of zona glomerulosa of adrenal gland) [PMID 12530629]
   output: cholesterol (located in mitochondrial inner membrane (part of zona glomerulosa of adrenal gland)) [PMID 12530629]
   part of: steroid biosynthetic process [PMID 7761400]
   small-molecule activator (+): cholesterol (located in cytoplasm (part of zona glomerulosa of adrenal gland))

3. 3-beta-hydroxy-Delta5-steroid dehydrogenase (NAD+) activity, enabled by HSD3B2 [direct assay: PMID 1944309]
   occurs in: endoplasmic reticulum membrane (part of zona glomerulosa of adrenal gland) [PMID 25322271]
   output: pregn-5-ene-3,20-dione (located in mitochondrial inner membrane (part of zona glomerulosa of adrenal gland)) [PMID 1944309]
   part of: steroid biosynthetic process [PMID 1944309]
   small-molecule activator (+): pregnenolone (located in mitochondrial inner membrane (part of zona glomerulosa of adrenal gland))

4. steroid Delta-isomerase activity, enabled by HSD3B2 [direct assay: PMID 1944309]
   occurs in: endoplasmic reticulum membrane (part of zona glomerulosa of adrenal gland) [PMID 25322271]
   output: progesterone (located in endoplasmic reticulum membrane (part of zona glomerulosa of adrenal gland)) [PMID 1944309]
   part of: steroid biosynthetic process [PMID 1944309]
   small-molecule activator (+): pregn-5-ene-3,20-dione (located in mitochondrial inner membrane (part of zona glomerulosa of adrenal gland))

5. steroid 11-beta-monooxygenase activity, enabled by CYP11B2 [direct assay: PMID 23322723]
   occurs in: mitochondrial inner membrane (part of zona glomerulosa of adrenal gland) [GO_REF:0000024]
   output: corticosterone (located in mitochondrial inner membrane (part of zona glomerulosa of adrenal gland)) [PMID 23322723]
   part of: aldosterone biosynthetic process [PMID 23322723]
   small-molecule activator (+): 11-deoxycorticosterone (located in endoplasmic reticulum membrane (part of zona glomerulosa of adrenal gland))

6. corticosterone 18-monooxygenase activity, enabled by CYP11B2 [evidence: GO_REF:0000116]
   occurs in: mitochondrial inner membrane (part of zona glomerulosa of adrenal gland) [PMID 2256920]
   output: 18-hydroxycorticosterone (located in mitochondrial inner membrane (part of zona glomerulosa of adrenal gland)) [GO_REF:0000116]
   part of: aldosterone biosynthetic process [PMID 19342457]
   small-molecule activator (+): corticosterone (located in mitochondrial inner membrane (part of zona glomerulosa of adrenal gland))

7. steroid hydroxylase activity, enabled by CYP21A2 [mutant phenotype: PMID 16984992]
   occurs in: endoplasmic reticulum membrane (part of zona glomerulosa of adrenal gland) [PMID 10198222]
   output: 11-deoxycorticosterone (located in endoplasmic reticulum membrane (part of zona glomerulosa of adrenal gland)) [PMID 16984992]
   part of: steroid biosynthetic process [PMID 25855791]
   small-molecule activator (+): progesterone (located in endoplasmic reticulum membrane (part of zona glomerulosa of adrenal gland))

8. oxidoreductase activity, acting on paired donors, with incorporation or reduction of molecular oxygen, enabled by CYP11B2 [evidence: GO_REF:0000002]
   occurs in: mitochondrial inner membrane (part of zona glomerulosa of adrenal gland) [PMID 2256920]
   output: aldosterone (located in mitochondrial inner membrane (part of zona glomerulosa of adrenal gland)) [GO_REF:0000002]
   part of: aldosterone biosynthetic process [PMID 23322723]
   small-molecule activator (+): 18-hydroxycorticosterone (located in mitochondrial inner membrane (part of zona glomerulosa of adrenal gland))
Other statements:
- cytoplasm (part of zona glomerulosa of adrenal gland)